superpathway of polymethylated quercetin/quercetagetin glucoside biosynthesis (Chrysosplenium)

25 reactions in ModelSEED biochemistry, ordered through shared intermediates.

1. S-Adenosyl-L-methionine:3',4',5,7-tetrahydroxy-3-methoxyflavone 7-O-methyltransferase (rxn03633): S-Adenosyl-L-methionine + 3-O-Methylquercetin <=> S-Adenosyl-homocysteine + H+ + 3,7-Di-O-methylquercetin. EC 2.1.1.82
2. S-Adenosyl-L-methionine:3',4',5-trihydroxy-3,7-dimethoxyflavone 4'-O-methyltransferase (rxn02472): S-Adenosyl-L-methionine + 3,7-Di-O-methylquercetin <=> S-Adenosyl-homocysteine + H+ + 3,7,4'-Tri-O-methylquercetin. EC 2.1.1.83
3. unnamed reaction (rxn41587): O2 + 2-Oxoglutarate + 3,7,4'-Tri-O-methylquercetin => CO2 + Succinate + H+ + Oxyayanin B
4. unnamed reaction (rxn43826): UDP-glucose + Oxyayanin B <=> UDP + H+ + 3,7,4'-trimethylquercetagetin 3'-O-beta-D-glucoside. dG'0 -18.4 +/- 0.5 kcal/mol (eQuilibrator)
5. S-Adenosyl-L-methionine:3',4',5,6-tetrahydroxy-3,7-dimethoxyflavone 6-O-methyltransferase (rxn03105): S-Adenosyl-L-methionine + 3',4',5,6-Tetrahydroxy-3,7-dimethoxyflavone <=> S-Adenosyl-homocysteine + 3',4',5-Trihydroxy-3,6,7-trimethoxyflavone. EC 2.1.1.84
6. 3,5,7-trimethylquercetagetin 4'-methyltransferase (rxn45475): S-Adenosyl-L-methionine + 3',4',5-Trihydroxy-3,6,7-trimethoxyflavone <=> S-Adenosyl-homocysteine + 2 H+ + 3,6,7,4'-tetramethylquercetagetin
7. 3,6,7,4'-methylquercetagetin 2'-monooxygenase (rxn42045): NADPH + O2 + H+ + 3,6,7,4'-tetramethylquercetagetin => H2O + NADP + 2'-hydroxy 3,6,7,4'-tetramethylquercetagetin
8. 2'-hydroxy 3,6,7,4'-methylquercetagetin 3'-O-glucosyltransferase (rxn42367): UDP-glucose + 2'-hydroxy 3,6,7,4'-tetramethylquercetagetin => UDP + H+ + 2'-hydroxy 3,6,7,4'-tetramethylquercetagetin 3'-O-beta-D-glucoside. dG'0 -18.4 +/- 0.5 kcal/mol (eQuilibrator)
9. 2'-hydroxy 3,6,7,4'-methylquercetagetin 3'-O-glucoside 2'-methyltransferase (rxn44690): S-Adenosyl-L-methionine + 2'-hydroxy 3,6,7,4'-tetramethylquercetagetin 3'-O-beta-D-glucoside <=> S-Adenosyl-homocysteine + H+ + 3,6,7,2',4'-pentamethylquercetagetin 3'-O-beta-D-glucoside
10. RXN-9815.c (rxn25854): S-Adenosyl-L-methionine + 3',4',5,6-Tetrahydroxy-3,7-dimethoxyflavone <=> S-Adenosyl-homocysteine + H+ + Chrysosplenol C
11. RXN-9817.c (rxn25855): S-Adenosyl-L-methionine + Chrysosplenol C <=> S-Adenosyl-homocysteine + H+ + Chrysosplenetin
12. unnamed reaction (rxn40561): O2 + 2-Oxoglutarate + 3,7-Di-O-methylquercetin => CO2 + Succinate + H+ + 3',4',5,6-Tetrahydroxy-3,7-dimethoxyflavone. EC 1.14.11.-
13. 3,7-dimethylquercetagetin 4'-methyltransferase (rxn46902): S-Adenosyl-L-methionine + 3',4',5,6-Tetrahydroxy-3,7-dimethoxyflavone <=> S-Adenosyl-homocysteine + H+ + Oxyayanin B
14. 6-hydroxy 3,7,4'-methylquercetagetin 6-methyltransferase (rxn45340): S-Adenosyl-L-methionine + Oxyayanin B <=> S-Adenosyl-homocysteine + H+ + 3,6,7,4'-tetramethylquercetagetin
15. 3,6,7,4'-tetramethylquercetin 3'-methyltransferase (rxn44435): S-Adenosyl-L-methionine + 3,6,7,4'-tetramethylquercetagetin <=> S-Adenosyl-homocysteine + H+ + 3,6,7,3',4'-pentamethylquercetagetin
16. 2'-hydroxy 3,7,4'-methylquercetin 3'-methyltransferase (rxn40660): S-Adenosyl-L-methionine + 2'-hydroxy 3,7,4'-trimethylquercetin <=> S-Adenosyl-homocysteine + H+ + 2'-hydroxy 3,7,3',4'-tetramethylquercetin
17. unnamed reaction (rxn46180): UDP-glucose + 2'-hydroxy 3,7,3',4'-tetramethylquercetin => UDP + H+ + 3,7,3',4'-tetramethylquercetin 2'-O-beta-D-glucoside. dG'0 -18.4 +/- 0.5 kcal/mol (eQuilibrator)
18. unnamed reaction (rxn42985): UDP-glucose + 3,6,7,2',4'-pentamethylquercetagetin => UDP + H+ + 3,6,7,2',4'-pentamethylquercetagetin 3'-O-beta-D-glucoside. dG'0 -18.4 +/- 0.5 kcal/mol (eQuilibrator)
19. 3,7,4'-trimethylquercetin 2'-monooxygenase (rxn44467): NADPH + O2 + H+ + 3,7,4'-Tri-O-methylquercetin => H2O + NADP + 2'-hydroxy 3,7,4'-trimethylquercetin
20. 2'-hydroxy 3,7,4'-methylquercetin 2'-O-glucosyltransferase (rxn47778): UDP-glucose + 2'-hydroxy 3,7,4'-trimethylquercetin => UDP + H+ + 3,7,4'-trimethylquercetin 2'-O-beta-D-glucoside. dG'0 -18.4 +/- 0.5 kcal/mol (eQuilibrator)
21. 3,7,4'-methylquercetin 2'-O-glucoside 3'-O-methyltransferase (rxn46137): S-Adenosyl-L-methionine + 3,7,4'-trimethylquercetin 2'-O-beta-D-glucoside <=> S-Adenosyl-homocysteine + H+ + 3,7,3',4'-tetramethylquercetin 2'-O-beta-D-glucoside
22. 2'-hydroxy 3,6,7,4'-tetramethylquercetagetin 2'-O-methyltransferases (rxn45285): S-Adenosyl-L-methionine + 2'-hydroxy 3,6,7,4'-tetramethylquercetagetin <=> S-Adenosyl-homocysteine + H+ + 3,6,7,2',4'-pentamethylquercetagetin
23. 3,7,4,-methylquercetin 3'-O-methyltransferase (rxn46961): S-Adenosyl-L-methionine + 3,7,4'-Tri-O-methylquercetin <=> S-Adenosyl-homocysteine + H+ + 3,7,3',4'-tetra-O-methylquercetin
24. 2'-hydroxy 3,6,7,4'-methylquercetagetin 3'-methyltransferase (rxn48346): S-Adenosyl-L-methionine + 2'-hydroxy 3,6,7,4'-tetramethylquercetagetin <=> S-Adenosyl-homocysteine + H+ + 2'-hydroxy 3,6,7,3',4'-pentamethylquercetagetin
25. unnamed reaction (rxn48440): UDP-glucose + 3,6,7,4'-tetramethylquercetagetin => UDP + H+ + 3,6,7,4'-tetramethylquercetagetin 3'-O-beta-D-glucoside. dG'0 -18.4 +/- 0.5 kcal/mol (eQuilibrator)

Classes: Flavonol Biosynthesis; Flavonoid Biosynthesis; Phenylpropanoid Derivative Biosynthesis; Secondary Metabolite Biosynthesis

Contains: polymethylated quercetin glucoside biosynthesis I-quercetin series (Chrysosplenium); polymethylated quercetin glucoside biosynthesis II-quercetagetin series (Chrysosplenium)